EC 2.1.1.400: 6-carboxymethyl-5-methyl-4-hydroxypyridin-2-ol 3-C-methyltransferase

Class: Transferases (EC 2.-.-.-) > Transferring one-carbon groups (EC 2.1.-.-) > Methyltransferases (EC 2.1.1.-)
Reaction catalysed:
- 6-carboxymethyl-5-methyl-4-hydroxypyridin-2-ol + S-adenosyl-L-methionine = 6-carboxymethyl-3,5-dimethyl-4-hydroxypyridin-2-ol + S-adenosyl-L-homocysteine + H(+)
Rhea reactions: 6-carboxymethyl-5-methyl-4-hydroxypyridin-2-ol + S-adenosyl-L-methionine = 6-carboxymethyl-3,5-dimethyl-4-hydroxypyridin-2-ol + S-adenosyl-L-homocysteine + H(+) (RHEA:85483)
Comments:
- The enzyme, characterized from the archaeon Methanococcus maripaludis, participates in the biosynthesis of the iron-guanylylpyridinol (FeGP) cofactor of EC 1.12.98.2.
Pathways recorded on its proteins:
- Cofactor biosynthesis (2)

Swiss-Prot proteins (2 in 2 organisms):
- Methanocaldococcus jannaschii (strain ATCC 43067 / DSM 2661 / JAL-1 / JCM 10045 / NBRC 100440) (Methanococcus jannaschii): hcgC (Q57913)
- Methanococcus maripaludis (strain DSM 14266 / JCM 13030 / NBRC 101832 / S2 / LL): hcgC (Q6LX54)
